# NUMB
Organism: Homo sapiens

Complexes listed under this subunit:
- NUMB x4 [PDB; PDB:5njj, PDB:5njk]
- Lnx1-Jam4-Numb complex: NUMB, LNX1, IGSF5 [Compleat; PMID 16832352]